Automatic matches of the figure's words to Homo sapiens gene names (unchecked): AGO2, DROSHA, TH

Caption: The canonical pathway of miRNA biogenesis and the mechanisms of miRNA controlled posttranscriptional gene regulation. The miRNA coding sequences are transcribed by RNA polymerase II to pri-miRNAs in the nucleus, which are then processed by the Drosha-DGCR8 complex to pre-miRNAs. Exportin 5 transports pre-miRNAs into cytoplasm, where pre-miRNAs are further processed by the Dicer-TRBP complex to double-stranded miRNAs. The miRNA duplexes are subsequently unwound, and the single-stranded mature miRNAs are loaded into argonaute 2-containing miRISCs. As discussed in the main text, some miRNAs may be generated through a number of different noncanonical pathways. By pairing to the MREs that usually occur within the 3′UTRs of target mRNAs, miRNAs mediate translational repression or mRNA degradation, which both may lead to lower levels of protein expression.
Paper: MicroRNA Pharmacoepigenetics: Posttranscriptional Regulation Mechanisms behind Variable Drug Disposition and Strategy to Develop More Effective Therapy. Ai-Ming Yu, et al. Drug Metab Dispos. 2016 Mar;44(3):308-319. PMC4767381, F2
Pathway figure: The canonical pathway of miRNA biogenesis and the mechanisms of miRNA controlled posttranscriptional gene regulation
